Organism: Homo sapiens

Regulation collected from pathway and interaction resources:
1. VRK2 (Serine/threonine-protein kinase VRK2) activates [this complex] [SIGNOR; PMID 24298020]

Intercellular roles and location: intracellular

Target: COP1+CUL4A+DDB1+DET1+RBX1
Identifier: complex of P62877_Q13619_Q16531_Q7L5Y6_Q8NHY2